D-Glucose 6-phosphate = D-Fructose 6-phosphate ( Fructose and Mannose metabolism )
Source: INOH, through Pathway Commons. Organism: Homo sapiens.
Genes (1): GPI
Small molecules (2): D-Fructose 6-phosphate; D-glucopyranose 6-phosphate
The pairs below are inferred automatically from reactions and complexes. Any citations are for those, not for the pair itself. Where INOH names a whole class, such as kinases, every member is listed, tested or not.

Relations between its molecules:
Each of D-Fructose 6-phosphate, D-glucopyranose 6-phosphate is consumed under control of GPI.
D-Fructose 6-phosphate is used to produce D-glucopyranose 6-phosphate.
D-glucopyranose 6-phosphate is used to produce D-Fructose 6-phosphate.
GPI controls production of D-Fructose 6-phosphate, D-glucopyranose 6-phosphate.